A compound

## Properties
- Formula: C20H35NO16
- Exact mass: 545.1956
- Mol weight: 545.49

## Reactions
- UDP-alpha-D-galactose + N-Acetyllactosamine <=> UDP + this compound (R04531, EC 2.4.1.87)

The compound described above: alpha-D-Galactosyl-1,3-beta-D-galactosyl-1,4-N-acetyl-D-glucosamine
KEGG compound C04847

## Comment
- Same as: G00304

## Cross-references
- PubChem: 7404
- ChEBI: 18217 62327
- J-GLOBAL: J782.450E
